Thermodynamics of the reactions of cytidylate kinase (EC 2.7.4.14), NIST TECRDB

ATP(aq) + CMP(aq) = ADP(aq) + CDP(aq)
  Mendicino J.; J. Biol. Chem.; 237 165 (1962). Method: chromatography and spectrophotometry. Buffer: Tris (0.002 mol dm-3) + HCl.
  - K' 1, T 310.15 K, pH 7.5, rating C
ATP(aq) + dCMP(aq) = ADP(aq) + dCDP(aq)
  Maley F.; Ochoa S.; J. Biol. Chem.; 233 1538 (1958). Method: spectrophotometry. Buffer: Tris (0.1 mol dm-3) + HCl.
  - K' 1.49, T 303.15 K, pH 7.5, rating B